Subunit: SLC4A4
Organism: Homo sapiens

Complexes listed under this subunit:
SLC4A4 x2 [PDB; PDB:6caa]